Organism: Bacillus sp. (strain PS3)

Member: Cytochrome c oxidase subunit 1, gene ctaD, UniProt P16262, EC 7.1.1.9
  4 Fe(II)-[cytochrome c] + O2 + 8 H(+)(in) = 4 Fe(III)-[cytochrome c] + 2 H2O + 4 H(+)(out) [RHEA:11436]
  Cofactors: Cu(2+), heme
  Location: Cell membrane; Multi-pass membrane protein

Pathway: oxidative phosphorylation (energy metabolism) in Bacillus sp. (strain PS3).
